Organism: Homo sapiens

Regulation collected from pathway and interaction resources:
PAX4 (Paired box protein Pax-4) induces transcription of [this gene product] [ExTRI, NTNU.Curated; PMID 19843539]
SP3 (Transcription factor Sp3) induces transcription of [this gene product] [ExTRI, NTNU.Curated; PMID 19843539]
VSX1 (Visual system homeobox 1) induces transcription of [this gene product] [ExTRI, NTNU.Curated; PMID 19843539]
VSX2 (Visual system homeobox 2) induces transcription of [this gene product] [ExTRI, NTNU.Curated; PMID 19843539]

Intercellular roles and location: intracellular

Target: NXNL1
Identifier: Q96CM4
Protein name: Nucleoredoxin-like protein 1